MNXR155778: reaction in the MetaNetX namespace

Reaction: 2,3-dihydroxybenzoate (MNXM1092749) [side 1] = 2,3-dihydroxybenzoate (MNXM455) [side 2]
Not balanced or not checked. Transport between compartments.

The same reaction in each source database:
- BiGG DH23t: 2,3-dihydroxybenzoate [extracellular] = 2,3-Dihydroxybenzoate [cytosol] + H+ [cytosol]
